Benzoate degradation

ModelSEED model template for core metabolism, version 6. Each reaction is followed by the functional roles that bring it into a model.

NADPH + H+ + Acetoacetyl-CoA => NADP + (S)-3-Hydroxybutyryl-CoA (rxn01452; conditional)
  requires: 3-hydroxybutyryl-CoA dehydrogenase (EC 1.1.1.157) OR 3-hydroxyadipyl-CoA dehydrogenase OR 3-hydroxybutyryl-CoA dehydrogenase precursor (EC 1.1.1.157)